Alanine and Aspartate Metabolism in Escherichia coli S88
Subsystem of iECS88_1305, a genome-scale metabolic model of Escherichia coli S88. It holds 10 reactions and 13 genes.

1. Alanine racemase (ALAR), EC 5.1.1.1
   L-Alanine ⇌ D-Alanine  (cytosol)
   Genes: dadX or alr

2. D-Amino acid dehydrogenase (DAAD), EC 1.4.99.1
   D-Alanine + FAD + H2O → FADH2 + Ammonium + Pyruvate  (cytosol)
   Genes: dadA

3. L-alanine transaminase (ALATA_L), EC 2.6.1.2
   2-Oxoglutarate + L-Alanine ⇌ L-Glutamate + Pyruvate  (cytosol)
   Genes: yfbQ or yfdZ

4. Aspartate transaminase (ASPTA), EC 2.6.1.1
   2-Oxoglutarate + L-Aspartate ⇌ L-Glutamate + Oxaloacetate  (cytosol)
   Genes: aspC

5. L-asparaginase (ASNNpp), EC 3.5.1.38, 3.5.5.4, 3.5.1.1
   L-Asparagine + H2O → L-Aspartate + Ammonium  (periplasm)
   Genes: ansB

6. Valine-pyruvate aminotransferase (VPAMTr_copy2), EC 2.6.1.66
   3-Methyl-2-oxobutanoate + L-Alanine → Pyruvate + L-Valine  (cytosol)
   Genes: avtA

7. L-asparaginase (ASNN), EC 3.5.1.38, 3.5.5.4, 3.5.1.1
   L-Asparagine + H2O → L-Aspartate + Ammonium  (cytosol)
   Genes: ansA or iaaA

8. Asparagine synthase (glutamine-hydrolysing) (ASNS1), EC 6.3.5.4
   L-Aspartate + ATP + L-Glutamine + H2O → AMP + L-Asparagine + L-Glutamate + H+ + Diphosphate  (cytosol)
   Genes: asnB

9. Asparagine synthetase (ASNS2), EC 6.3.1.1, 6.3.5.4
   L-Aspartate + ATP + Ammonium → AMP + L-Asparagine + H+ + Diphosphate  (cytosol)
   Genes: asnA

10. L-aspartase (ASPT), EC 4.3.1.1
   L-Aspartate → Fumarate + Ammonium  (cytosol)
   Genes: aspA

Genes: dadX, alr, yfbQ, yfdZ, ansA, iaaA, ansB, asnB, asnA, aspA, aspC, dadA, avtA